Curated chemical-gene interactions, Comparative Toxicogenomics Database
Organism: Gallus gallus

The compound results in decreased activity of protein:
- ACHE (PMID 24395470)
- BCHE (PMID 26838044)
- PNPLA6 (PMID 2018554)

Compound: mipafox (MeSH C005238)
